Caption: Mechanisms of sortase mediated attachment of surface proteins and pilus assembly at the bacterial cell wall.A. The S. aureus housekeeping sortase A anchors surface proteins to the peptidoglycan. The precursor protein containing an amino terminal leader peptide is secreted across the membrane through the Sec pathway. The exported protein (light blue) is processed by the sortase enzyme (dark blue, labelled ‘A’), which recognizes the LPXTG sequence and cleaves the surface proteins between the threonine and glycine residues of the motif. The enzyme then recognizes the pentaglycine cross-bridge peptide of lipid II as the second substrate. Subsequent formation of a peptide bond between the carbonyl of the threonine and the free amino group of the cross-bridge peptide results in covalent attachment of the protein to lipid II. The surface protein is then fully incorporated into the cross-linked peptidoglycan via the transglycosylation and transpeptidation reactions during the bacterial cell wall synthesis. The sphere coloured light blue represents the folded form of the cell surface displayed protein.B. Pilin-specific and housekeeping sortases assemble the SpaA pilus in C. diphtheria. The formation of complexes between the pilus-specific sortase C (light green) and the tip protein SpaC (light orange) initiates pilus assembly. The class C enzyme also recognizes the main pilin subunit SpaA (orange) forming SrtC–SpaA complexes. Nucleophilic attack by the free amino group originating from a lysine residue present in SpaA results in dissolution of the sortase–SpaC intermediate and the formation of a sortase–SpaA–SpaC complex. Repetition of this transpeptidation reaction results in pilus elongation. The class C sortase also incorporates the minor pilin SpaB (red) into the growing shaft by an analogous mechanism. Termination of pilus biogenesis is presumably initiated when the pilin polymer is transferred to the class E type housekeeping sortase (dark blue), which subsequently catalyses the nucleophilic attack by the amino group within lipid II. In the final assembly step the lipid II linked pilus is incorporated in the murein sacculus via normal cell wall biosynthesis.
Paper: Sortase enzymes in Gram-positive bacteria. Thomas Spirig, et al. Mol Microbiol. ;82(5):1044-1059. PMC3590066, F1
Pathway figure: Mechanisms of sortase mediated attachment of surface proteins and pilus assembly at the bacterial cell wall.A
